A compound

## Properties
Formula: C8H8O3
Exact mass: 152.0473
Mol weight: 152.15

## Reactions
1,2-Bis(4-hydroxy-3-methoxyphenyl)ethylene + Oxygen <=> 2 this compound (R00043, EC 1.13.11.43)
Vanillyl alcohol + Oxygen <=> this compound + Hydrogen peroxide (R02877, EC 1.1.3.38)
Vanillate + NAD+ + H2O <=> this compound + Oxygen + NADH + H+ (R05273, EC 1.2.3.9)
this compound + NAD+ + H2O <=> Vanillate + NADH + H+ (R05699, EC 1.2.1.67)
4-Hydroxy-3-methoxyphenyl-beta-hydroxypropanoyl-CoA <=> this compound + Acetyl-CoA (R05773, EC 4.1.2.61)
1-(4-Hydroxy-3-methoxyphenyl)-2-(2-methoxyphenoxy)propane-1,3-diol + Hydrogen peroxide <=> this compound + o-Methoxyphenol + Glycolaldehyde + H2O (R11503, EC 1.11.1.16)
Isoeugenol + Oxygen <=> this compound + Acetaldehyde (R12302, EC 1.13.11.88)
Feruloyl-CoA + H2O <=> this compound + Acetyl-CoA (R12566, EC 4.1.2.61)
this compound + L-Alanine <=> Vanillylamine + Pyruvate (R12622, EC 2.6.1.119)
3-Hydroxy-3-(4-hydroxy-3-methoxyphenyl)propanoate <=> this compound + Acetate (R13323, EC 4.1.2.65)
Ferulate + H2O <=> this compound + Acetate (R13324, EC 4.1.2.65)
4-Vinylguaiacol + Oxygen <=> this compound + Formaldehyde (R13379, EC 1.13.11.94)

## Pathways
Aminobenzoate degradation (map00627)
Biosynthesis of various alkaloids (map00996)
Biosynthesis of phenylpropanoids (map01061)
Biosynthesis of alkaloids derived from shikimate pathway (map01063)
Metabolic pathways (map01100)
Biosynthesis of secondary metabolites (map01110)
Microbial metabolism in diverse environments (map01120)

## Classification
Secondary metabolites in pathway maps [br08011.html] > Biosynthetic pathways and modules of secondary metabolites

This compound is 4-Hydroxy-3-methoxy-benzaldehyde.
KEGG compound C00755
Also called: Vanillin; Vanillaldehyde; 4-Hydroxy-3-methoxybenzaldehyde

## Comment
Same as: D00091

## Cross-references
CAS: 121-33-5
PubChem: 4017
ChEBI: 18346
KNApSAcK: C00002683 C00029531
PDB-CCD: V55[PDBj]
J-GLOBAL: J2.923H
